# novel protein kinase C theta type
KEGG ortholog K18052
Symbol: PRKCQ
EC: 2.7.11.13

## Pathways
- NF-kappa B signaling pathway (map04064)
- Autophagy - animal (map04140)
- Vascular smooth muscle contraction (map04270)
- IgSF CAM signaling (map04517)
- Th1 and Th2 cell differentiation (map04658)
- Th17 cell differentiation (map04659)
- T cell receptor signaling pathway (map04660)
- Inflammatory mediator regulation of TRP channels (map04750)
- Adipocytokine signaling pathway (map04920)
- Insulin resistance (map04931)
- Shigellosis (map05131)
- PD-L1 expression and PD-1 checkpoint pathway in cancer (map05235)

## Functional classification
- KEGG Orthology (KO) > Brite Hierarchies > Protein families: metabolism > Protein kinases
- Enzymes > 2. Transferases > 2.7  Transferring phosphorus-containing groups > 2.7.11  Protein-serine/threonine kinases > 2.7.11.13  protein kinase C
- Protein kinases > Serine/threonine kinases: AGC group > PKC family [OT]

## Genes in model organisms
- Homo sapiens (human): PRKCQ
- Mus musculus (house mouse): Prkcq
- Rattus norvegicus (rat): Prkcq
- Danio rerio (zebrafish): prkcq

## Cross-references
- GO: 0004699

## References
- Baier G et al. Molecular cloning and characterization of PKC theta, a novel member of the protein kinase C (PKC) gene family expressed predominantly in hematopoietic cells. J Biol Chem 268:4997-5004 (1993) PMID:8444877
- Altman A and Villalba M. Protein kinase C-theta (PKC theta): a key enzyme in T cell life and death. J Biochem 132:841-6 (2002) doi:10.1093/oxfordjournals.jbchem.a003295
